Curated chemical-gene interactions, Comparative Toxicogenomics Database
Organism: Homo sapiens

The compound results in decreased expression of protein:
- FTH1, GPX4, HMOX1, SLC40A1, SLC7A11 (PMID 35870111)
- CTSD, LAMP1 (PMID 33581215)
- PPARA (PMID 36805544)

The compound results in increased expression of protein:
- FASN, HMGCR, SREBF1, SREBF2 (PMID 29305303)
- ACSL4 (PMID 35870111)

The compound results in increased expression of mRNA:
- FASN, HMGCR, SREBF1, SREBF2 (PMID 29305303)

The compound results in increased phosphorylation of protein:
- AKT1, MTOR (PMID 33581215)

The compound binds to protein:
- NFE2L2 (PMID 35870111)

Interactions in context:
- Dimethyl Fumarate inhibits the reaction [the compound results in increased expression of ACSL4 protein] (PMID 35870111)
- ferrostatin-1 inhibits the reaction [the compound results in increased expression of ACSL4 protein] (PMID 35870111)
- [Thiazoles binds to indoline] promotes the reaction [the compound results in increased expression of ACSL4 protein] (PMID 35870111)
- 2-(4-morpholinyl)-8-phenyl-4H-1-benzopyran-4-one inhibits the reaction [the compound results in increased phosphorylation of AKT1 protein] (PMID 33581215)
- BMAL1 protein inhibits the reaction [the compound results in decreased expression of and results in decreased localization of PNPLA2 protein] (PMID 36805544)
- BMAL1 protein inhibits the reaction [the compound results in decreased expression of PPARA protein] (PMID 36805544)
- alliin inhibits the reaction [the compound results in increased expression of FASN mRNA] (PMID 29305303)
- alliin inhibits the reaction [the compound results in increased expression of FASN protein] (PMID 29305303)
- Dimethyl Fumarate inhibits the reaction [the compound results in decreased expression of FTH1 protein] (PMID 35870111)
- [Thiazoles binds to indoline] promotes the reaction [the compound results in decreased expression of FTH1 protein] (PMID 35870111)
- Dimethyl Fumarate inhibits the reaction [the compound results in decreased expression of GPX4 protein] (PMID 35870111)
- ferrostatin-1 inhibits the reaction [the compound results in decreased expression of GPX4 protein] (PMID 35870111)
- [Thiazoles binds to indoline] promotes the reaction [the compound results in decreased expression of GPX4 protein] (PMID 35870111)
- alliin inhibits the reaction [the compound results in increased expression of HMGCR mRNA] (PMID 29305303)
- alliin inhibits the reaction [the compound results in increased expression of HMGCR protein] (PMID 29305303)
- Dimethyl Fumarate inhibits the reaction [the compound results in decreased expression of HMOX1 protein] (PMID 35870111)
- [Thiazoles binds to indoline] promotes the reaction [the compound results in decreased expression of HMOX1 protein] (PMID 35870111)
- 2-(4-morpholinyl)-8-phenyl-4H-1-benzopyran-4-one inhibits the reaction [the compound results in increased phosphorylation of MTOR protein] (PMID 33581215)
- the compound results in decreased expression of and results in decreased localization of PNPLA2 protein (PMID 36805544)
- pirinixic acid inhibits the reaction [the compound results in decreased expression of and results in decreased localization of PNPLA2 protein] (PMID 36805544)
- pirinixic acid inhibits the reaction [the compound results in decreased expression of PPARA protein] (PMID 36805544)
- Dimethyl Fumarate inhibits the reaction [the compound results in decreased expression of SLC40A1 protein] (PMID 35870111)
- [Thiazoles binds to indoline] promotes the reaction [the compound results in decreased expression of SLC40A1 protein] (PMID 35870111)
- Dimethyl Fumarate inhibits the reaction [the compound results in decreased expression of SLC7A11 protein] (PMID 35870111)
- [Thiazoles binds to indoline] promotes the reaction [the compound results in decreased expression of SLC7A11 protein] (PMID 35870111)
- alliin inhibits the reaction [the compound results in increased expression of SREBF1 mRNA] (PMID 29305303)
- alliin inhibits the reaction [the compound results in increased expression of SREBF1 protein] (PMID 29305303)
- alliin inhibits the reaction [the compound results in increased expression of SREBF2 mRNA] (PMID 29305303)
- alliin inhibits the reaction [the compound results in increased expression of SREBF2 protein] (PMID 29305303)

Effects on cell and tissue processes:
- the compound results in decreased autolysosome, in Hep G2 Cells (PMID 33581215)
- [the compound results in decreased autophagy] which results in decreased autolysosome, in Hep G2 Cells (PMID 33581215)
- the compound results in decreased autophagosome, in Hep G2 Cells (PMID 33581215)
- [the compound results in decreased autophagy] which results in decreased autophagosome, in Hep G2 Cells (PMID 33581215)
- Sirolimus inhibits the reaction [the compound results in decreased autophagosome], in Hep G2 Cells (PMID 33581215)
- the compound results in decreased autophagy, in Hep G2 Cells (PMID 33581215)
- the compound results in decreased cAMP biosynthetic process, in Hep G2 Cells (PMID 29305303)
- alliin inhibits the reaction [the compound results in decreased cAMP biosynthetic process], in Hep G2 Cells (PMID 29305303)
- the compound results in increased cellular lipid biosynthetic process, in Hep G2 Cells (PMID 29305303)
- alliin inhibits the reaction [the compound results in increased cellular lipid biosynthetic process], in Hep G2 Cells (PMID 29305303)
- the compound results in increased cholesterol biosynthetic process, in Hep G2 Cells (PMID 29305303)
- alliin inhibits the reaction [the compound results in increased cholesterol biosynthetic process], in Hep G2 Cells (PMID 29305303)
- the compound affects cholesterol metabolic process, in Hep G2 Cells (PMID 33581215)
- [the compound affects cholesterol metabolic process] which results in increased abundance of Cholesterol, in Hep G2 Cells (PMID 33581215)
- 3-methyladenine promotes the reaction [[the compound affects cholesterol metabolic process] which results in increased abundance of Cholesterol], in Hep G2 Cells (PMID 33581215)
- Chloroquine promotes the reaction [[the compound affects cholesterol metabolic process] which results in increased abundance of Cholesterol], in Hep G2 Cells (PMID 33581215)
- Sirolimus inhibits the reaction [[the compound affects cholesterol metabolic process] which results in increased abundance of Cholesterol], in Hep G2 Cells (PMID 33581215)
- the compound results in increased glutathione metabolic process, in Hep G2 Cells (PMID 35870111)
- [the compound results in increased glutathione metabolic process] which results in decreased abundance of Glutathione, in Hep G2 Cells (PMID 35870111)
- Dimethyl Fumarate inhibits the reaction [the compound results in increased glutathione metabolic process], in Hep G2 Cells (PMID 35870111)
- Dimethyl Fumarate inhibits the reaction [[the compound results in increased glutathione metabolic process] which results in decreased abundance of Glutathione], in Hep G2 Cells (PMID 35870111)
- ferrostatin-1 inhibits the reaction [the compound results in increased glutathione metabolic process], in Hep G2 Cells (PMID 35870111)
- ferrostatin-1 inhibits the reaction [[the compound results in increased glutathione metabolic process] which results in decreased abundance of Glutathione], in Hep G2 Cells (PMID 35870111)
- [Thiazoles binds to indoline] promotes the reaction [the compound results in increased glutathione metabolic process], in Hep G2 Cells (PMID 35870111)
- [Thiazoles binds to indoline] promotes the reaction [[the compound results in increased glutathione metabolic process] which results in decreased abundance of Glutathione], in Hep G2 Cells (PMID 35870111)
- the compound results in decreased iron ion homeostasis, in Hep G2 Cells (PMID 35870111)
- [the compound results in decreased iron ion homeostasis] which results in increased abundance of Iron, in Hep G2 Cells (PMID 35870111)
- Dimethyl Fumarate inhibits the reaction [the compound results in decreased iron ion homeostasis], in Hep G2 Cells (PMID 35870111)
- Dimethyl Fumarate inhibits the reaction [[the compound results in decreased iron ion homeostasis] which results in increased abundance of Iron], in Hep G2 Cells (PMID 35870111)
- ferrostatin-1 inhibits the reaction [the compound results in decreased iron ion homeostasis], in Hep G2 Cells (PMID 35870111)
- ferrostatin-1 inhibits the reaction [[the compound results in decreased iron ion homeostasis] which results in increased abundance of Iron], in Hep G2 Cells (PMID 35870111)
- [Thiazoles binds to indoline] promotes the reaction [the compound results in decreased iron ion homeostasis], in Hep G2 Cells (PMID 35870111)
- [Thiazoles binds to indoline] promotes the reaction [[the compound results in decreased iron ion homeostasis] which results in increased abundance of Iron], in Hep G2 Cells (PMID 35870111)
- the compound results in increased lipid droplet formation, in Hep G2 Cells (PMID 29305303, 33581215)
- 3-methyladenine promotes the reaction [the compound results in increased lipid droplet formation], in Hep G2 Cells (PMID 33581215)
- alliin inhibits the reaction [the compound results in increased lipid droplet formation], in Hep G2 Cells (PMID 29305303)
- Chloroquine promotes the reaction [the compound results in increased lipid droplet formation], in Hep G2 Cells (PMID 33581215)
- Sirolimus inhibits the reaction [the compound results in increased lipid droplet formation], in Hep G2 Cells (PMID 33581215)
- the compound results in increased lipid oxidation, in Hep G2 Cells (PMID 35870111)
- [the compound results in increased lipid oxidation] which results in increased abundance of Malondialdehyde, in Hep G2 Cells (PMID 35870111)
- Dimethyl Fumarate inhibits the reaction [the compound results in increased lipid oxidation], in Hep G2 Cells (PMID 35870111)
- Dimethyl Fumarate inhibits the reaction [[the compound results in increased lipid oxidation] which results in increased abundance of Malondialdehyde], in Hep G2 Cells (PMID 35870111)
- ferrostatin-1 inhibits the reaction [the compound results in increased lipid oxidation], in Hep G2 Cells (PMID 35870111)
- ferrostatin-1 inhibits the reaction [[the compound results in increased lipid oxidation] which results in increased abundance of Malondialdehyde], in Hep G2 Cells (PMID 35870111)
- [Thiazoles binds to indoline] promotes the reaction [the compound results in increased lipid oxidation], in Hep G2 Cells (PMID 35870111)
- [Thiazoles binds to indoline] promotes the reaction [[the compound results in increased lipid oxidation] which results in increased abundance of Malondialdehyde], in Hep G2 Cells (PMID 35870111)
- the compound results in increased negative regulation of cell population proliferation, in Hep G2 Cells (PMID 35870111)
- ferrostatin-1 inhibits the reaction [the compound results in increased negative regulation of cell population proliferation], in Hep G2 Cells (PMID 35870111)
- the compound results in increased negative regulation of mitochondrial membrane potential, in Hep G2 Cells (PMID 35870111)
- Dimethyl Fumarate inhibits the reaction [the compound results in increased negative regulation of mitochondrial membrane potential], in Hep G2 Cells (PMID 35870111)
- ferrostatin-1 inhibits the reaction [the compound results in increased negative regulation of mitochondrial membrane potential], in Hep G2 Cells (PMID 35870111)
- [Thiazoles binds to indoline] promotes the reaction [the compound results in increased negative regulation of mitochondrial membrane potential], in Hep G2 Cells (PMID 35870111)
- the compound results in increased negative regulation of protein import into nucleus, in Hep G2 Cells (PMID 35870111)
- [the compound results in increased negative regulation of protein import into nucleus] which affects the localization of and results in decreased activity of NFE2L2 protein, in Hep G2 Cells (PMID 35870111)
- Dimethyl Fumarate inhibits the reaction [the compound results in increased negative regulation of protein import into nucleus], in Hep G2 Cells (PMID 35870111)
- Dimethyl Fumarate inhibits the reaction [[the compound results in increased negative regulation of protein import into nucleus] which affects the localization of and results in decreased activity of NFE2L2 protein], in Hep G2 Cells (PMID 35870111)
- [Thiazoles binds to indoline] promotes the reaction [the compound results in increased negative regulation of protein import into nucleus], in Hep G2 Cells (PMID 35870111)
- [Thiazoles binds to indoline] promotes the reaction [[the compound results in increased negative regulation of protein import into nucleus] which affects the localization of and results in decreased activity of NFE2L2 protein], in Hep G2 Cells (PMID 35870111)
- the compound results in increased positive regulation of ferroptosis, in Hep G2 Cells (PMID 35870111)
- the compound results in increased positive regulation of lipid metabolic process, in Hep G2 Cells (PMID 36805544)
- BMAL1 protein inhibits the reaction [the compound results in increased positive regulation of lipid metabolic process], in Hep G2 Cells (PMID 36805544)
- pirinixic acid inhibits the reaction [the compound results in increased positive regulation of lipid metabolic process], in Hep G2 Cells (PMID 36805544)
- PPARA affects the reaction [the compound results in increased positive regulation of lipid metabolic process], in Hep G2 Cells (PMID 36805544)
- the compound results in increased positive regulation of reactive oxygen species biosynthetic process, in Hep G2 Cells (PMID 35870111)
- Dimethyl Fumarate inhibits the reaction [the compound results in increased positive regulation of reactive oxygen species biosynthetic process], in Hep G2 Cells (PMID 35870111)
- ferrostatin-1 inhibits the reaction [the compound results in increased positive regulation of reactive oxygen species biosynthetic process], in Hep G2 Cells (PMID 35870111)
- [Thiazoles binds to indoline] promotes the reaction [the compound results in increased positive regulation of reactive oxygen species biosynthetic process], in Hep G2 Cells (PMID 35870111)
- the compound affects protein lipidation, in Hep G2 Cells (PMID 33581215)
- the compound inhibits the reaction [Chloroquine results in increased protein lipidation], in Hep G2 Cells (PMID 33581215)
- 2-(4-morpholinyl)-8-phenyl-4H-1-benzopyran-4-one affects the reaction [the compound affects protein lipidation], in Hep G2 Cells (PMID 33581215)
- the compound affects regulation of circadian rhythm, in Hep G2 Cells (PMID 36805544)
- the compound results in increased triglyceride biosynthetic process, in Hep G2 Cells (PMID 29305303)
- alliin inhibits the reaction [the compound results in increased triglyceride biosynthetic process], in Hep G2 Cells (PMID 29305303)
- the compound affects triglyceride metabolic process, in Hep G2 Cells (PMID 33581215)
- [the compound affects triglyceride metabolic process] which results in increased abundance of Triglycerides, in Hep G2 Cells (PMID 33581215)
- 3-methyladenine promotes the reaction [[the compound affects triglyceride metabolic process] which results in increased abundance of Triglycerides], in Hep G2 Cells (PMID 33581215)
- [Chloroquine co-treated with the compound] affects triglyceride metabolic process, in Hep G2 Cells (PMID 33581215)
- [[Chloroquine co-treated with the compound] affects triglyceride metabolic process] which results in increased abundance of Triglycerides, in Hep G2 Cells (PMID 33581215)
- Sirolimus inhibits the reaction [[the compound affects triglyceride metabolic process] which results in increased abundance of Triglycerides], in Hep G2 Cells (PMID 33581215)

Compound: 1,3-dichloro-2-propanol (MeSH C033489)
